Errfi1 mouse PMID:22136853
Organism: Mus musculus
Type: Gene Ontology causal activity model
Gene products: Errfi1

Activities:
1. activity of Errfi1 [mutant phenotype: PMID 22136853]
   occurs in: thyroid gland [PMID 22136853]
   is causally upstream of or within epidermal growth factor receptor signaling pathway [mutant phenotype: PMID 22136853]
2. activity of Errfi1 [mutant phenotype: PMID 22136853]
   occurs in: thyroid gland [PMID 22136853]
   is causally upstream of or within protein phosphorylation [mutant phenotype: PMID 22136853]
3. activity of Errfi1 [mutant phenotype: PMID 22136853]
   occurs in: thyroid gland [PMID 22136853]
   is causally upstream of or within protein localization to plasma membrane [mutant phenotype: PMID 22136853]